# Cdc42 effector protein 4 (gene CDC42EP4, UniProt Q9H3Q1, HMDBP08322, locus 17q24-q25); also called Binder of Rho GTPases 4

Organism: Homo sapiens
Location: Cytoplasm; Endomembrane system; Peripheral membrane protein; cytoskeleton
General function: Involved in GTP-Rho binding
Specific function: Probably involved in the organization of the actin cytoskeleton. May act downstream of CDC42 to induce actin filament assembly leading to cell shape changes. Induces pseudopodia formation, when overexpressed in fibroblasts
Domains: PBD (PF00786)

## Associated metabolites
Guanosine triphosphate

## References
PMID 15489334, PMID 18669648, PMID 18691976, PMID 17081983, PMID 17924679, PMID 19413330, PMID 18220336, PMID 11035016, PMID 11185749